MNXR202130: reaction in the MetaNetX namespace

Reaction: CMP (MNXM1103302) [side 1] + UDP-alpha-D-galactose (MNXM1104754) [side 2] = CMP (MNXM1103302) [side 2] + UDP-alpha-D-galactose (MNXM1104754) [side 1]
Mass and charge balanced. Transport between compartments.
Compounds:
- CMP (MNXM1103302; chebi:60377), C9H12N3O8P, charge -2, SMILES NC1=NC(=O)N([C@@H]2O[C@H](COP(=O)([O-])[O-])[C@@H](O)[C@H]2O)C=C1
- UDP-alpha-D-galactose (MNXM1104754; chebi:66914), C15H22N2O17P2, charge -2, SMILES O=C1C=CN([C@@H]2O[C@H](COP(=O)([O-])OP(=O)([O-])O[C@H]3O[C@H](CO)[C@H](O)[C@H](O)[C@H]3O)[C@@H](O)[C@H]2O)C(=O)N1

The same reaction in each source database:
- Rhea 74603: UDP-alpha-D-galactose(in) + CMP(out) = UDP-alpha-D-galactose(out) + CMP(in)
